3alpha-hydroxy-3,5-dihydromonacolin L carboxylate = monacolin L carboxylate + H2O
Rhea reaction RHEA:24332

Participants:
- 3alpha-hydroxy-3,5-dihydromonacolin L carboxylate [3α-hydroxy-3,5-dihydromonacolin L carboxylate]: CHEBI:79036; formula C19H31O5, charge -1; SMILES C[C@@H]1CC[C@H]2C(=C[C@@H](O)[C@H](C)[C@@H]2CC[C@@H](O)C[C@@H](O)CC(=O)[O-])C1
- monacolin L carboxylate: CHEBI:79044; formula C19H29O4, charge -1; SMILES C[C@H]1C=C2C=C[C@H](C)[C@H](CC[C@@H](O)C[C@@H](O)CC(=O)[O-])[C@H]2CC1
- H2O [water]: CHEBI:15377; formula H2O, charge 0; SMILES O
Reaction SMILES (left to right): [H][C@]12CC[C@@H](C)C/C1=C/[C@@H](O)[C@H](C)[C@@H]2CC[C@@H](O)C[C@@H](O)CC(=O)[O-]>>[H][C@]12CC[C@@H](C)C=C1/C=C\[C@H](C)[C@@H]2CC[C@@H](O)C[C@@H](O)CC(=O)[O-].[H]O[H]
Status: approved, chemically balanced.
Cross-references: MetaCyc RXN-15672; KEGG R10792
Comment: The reaction can occur spontaneously. RHEA:24332 part of RHEA:42368

Literature: PMID:21495633
